2-Methylpropanoyl-CoA <=> Branched chain fatty acid
KEGG reaction R02663

## Equation
2-Methylpropanoyl-CoA <=> Branched chain fatty acid

## Compounds
  2-Methylpropanoyl-CoA (C00630, C25H42N7O17P3S)
  Branched chain fatty acid (C05996)

## Pathways
  Valine, leucine and isoleucine degradation (map00280)

## Comment
  several step elongation (see map00061, alternating acetyl-CoA primer)
